Pathway: UDP-alpha-D-glucuronate biosynthesis
Organism: Caenorhabditis elegans

Class: Nucleotide-sugar biosynthesis

Sub-pathway: UDP-alpha-D-glucuronate from UDP-alpha-D-glucose
Step 1 of 1: UDP-glucose 6-dehydrogenase, gene sqv-4, UniProt Q19905, EC 1.1.1.22
  UDP-alpha-D-glucose + 2 NAD(+) + H2O = UDP-alpha-D-glucuronate + 2 NADH + 3 H(+) [RHEA:23596] PMID:12391315
  Evidence for the pathway: curator inference (PMID:12391315)
